MNXR186662: reaction in the MetaNetX namespace

Reaction: N-3-(R,R)-epoxysuccinamoyl-(S)-2,3-diaminopropanoate + ACP = N-3-epoxysuccinamoyl-DAP-DdaD + H2O
Not balanced or not checked.
Compounds:
- N-3-(R,R)-epoxysuccinamoyl-(S)-2,3-diaminopropanoate (MNXM1368597; metacycM:CPD-18319), C7H11N3O5, charge 0, SMILES NC(=O)[C@@H]1O[C@H]1C(=O)NC[C@H]([NH3+])C(=O)[O-]
- ACP (MNXM740696; seedM:cpd11493)
- N-3-epoxysuccinamoyl-DAP-DdaD (MNXM744298; seedM:cpd36813), C21H36N6O12PS*2, charge 1, SMILES [*][NH2+][C@@H](COP(=O)([O-])OCC(C)(C)[C@@H](O)C(=O)NCCC(=O)NCCSC(=O)[C@@H]([NH3+])CNC(=O)[C@@H]1O[C@H]1C(N)=O)C([*])=O
- H2O (WATER; mnx:WATER), H2O, charge 0, SMILES [H]O[H]

The same reaction in each source database:
- ModelSEED rxn46054: H2O + N-3-epoxysuccinamoyl-DAP-DdaD = H+ + ACP + N-3-(R,R)-epoxysuccinamoyl-(S)-2,3-diaminopropanoate
